Caption: CRISPRe works by promoting transcriptional elongation(A) CRISPRe facilitates RNAP elongation. Unlike ordinary operons where the complex regulation is focused on transcriptional initiation to activate promoters, the pqq operon in K. vulgare regulates gene expression by providing an uneven travel for RNAP. Particularly, the GC-rich intergenic region, located immediately downstream AT-rich pqqA gene, acts as the roadblocks that prevent the elongation of RNAP and reduces the expression of downstream genes in operon. CRISPRe, however, can significantly promote RNAP elongation and PQQ synthesis by directional targeting. Hence, CRISPRe plays a role by facilitating RNAP elongation. Besides, the pqq operon has evolved a ribosomal coupling pathway. Multiple SD-like sequences are placed on intergenic region to slow down the translational re-initiation by their high affinity with ribosomes and further decrease the translation of downstream genes, thus limiting the synthesis of end products.(B) The proposed model for CRISPRe. Presence of iPAM motifs prevents Cas3 from cleaving at the desired positions and the targets successfully escape interference from CRISPR-Cas immunity. However, Cas3, relying on its helicase domain, can still translocate away from Cascade complex along targets to unwind double-stranded DNA, thereby facilitating RNAP elongation. Hence, more transcripts are generated with the roles of CRISPRe.
Paper: CRISPRe: An innate transcriptional enhancer for endogenous genes in CRISPR-Cas immunity. Dan Li, et al. iScience. 2023 Oct 20;26(10):107814. PMC10520945, F6
Pathway figure: CRISPRe: An innate transcriptional enhancer for endogenous genes in CRISPR-Cas immunity
